Organism: Homo sapiens
Source: CollecTRI2
Regulator class: DNA-binding transcription factor
Content: signed links from curated resources and from text mining of abstracts (ExTRI2); counts in brackets are statements of an increase or a decrease

Activated targets (13):
- IL6 (interleukin 6): ExTRI2; PMID 22183946
- IL1B (interleukin 1 beta): ExTRI2; PMID 22183946
- MMP2 (matrix metallopeptidase 2): ExTRI2 (2 up, 0 down); PMID 23755975, 25550468
- CTNNB1 (catenin beta 1): ExTRI2, TRRUST, NTNU Curated (10 up, 1 down); PMID 24224020, 22213192, 34386416, 23755975
- DLG1 (discs large MAGUK scaffold protein 1): ExTRI2; PMID 27358034
- SOX9 (SRY-box transcription factor 9): ExTRI2 (5 up, 0 down); PMID 36921719
- CD274 (CD274 molecule): ExTRI2 (2 up, 0 down); PMID 35615575
- MMP9 (matrix metallopeptidase 9): ExTRI2; PMID 23755975
- MMP7 (matrix metallopeptidase 7): ExTRI2; PMID 23755975
- DNMT1 (DNA methyltransferase 1): ExTRI2; PMID 35092191
- WNT8B (Wnt family member 8B): ExTRI2; PMID 33197287
- CCND1 (cyclin D1): ExTRI2, TRRUST (5 up, 0 down); PMID 22213192, 23755975
- SLC7A5 (solute carrier family 7 member 5): ExTRI2 (2 up, 0 down); PMID 36505791

Repressed targets (6):
- HES1 (hes family bHLH transcription factor 1): ExTRI2; PMID 24445935
- KDR (kinase insert domain receptor): ExTRI2; PMID 37952722
- PDGFRB (platelet derived growth factor receptor beta): ExTRI2, TRRUST, NTNU Curated (0 up, 5 down); PMID 20510677
- RELA (RELA proto-oncogene, NF-kB subunit): ExTRI2 (1 up, 1 down); PMID 28968968, 36457047
- VEGFA (vascular endothelial growth factor A): ExTRI2, TRRUST, NTNU Curated (0 up, 23 down); PMID 20510677, 23212515, 17875714, 34480024, 32805486, 25550468, 36925052, 37952722
- YAP1 (Yes1 associated transcriptional regulator): ExTRI2 (0 up, 2 down); PMID 27358034

Targets with no sign in the literature, given a positive sign by the database's default rules (3):
- MSLN (mesothelin): ExTRI2, TRRUST; PMID 23025254
- TH (tyrosine hydroxylase): ExTRI2; PMID 17064688, 22213192, 19463170, 18096443, 12428766
- TWIST1 (twist family bHLH transcription factor 1): ExTRI2; PMID 32269634

Regulator: ZNF24 (zinc finger protein 24)
